References for The NAADP-binding Protein (JPT2) Family (TC 8.A.242)

Gunaratne, G.S., E. Brailoiu, S. He, E.M. Unterwald, S. Patel, J.T. Slama, T.F. Walseth, and J.S. Marchant. (2021). Essential requirement for JPT2 in NAADP-evoked Ca signaling. Sci Signal 14:.
Gunaratne, G.S., E. Brailoiu, S. Kumar, Y. Yuan, J.T. Slama, T.F. Walseth, S. Patel, and J.S. Marchant. (2023). Convergent activation of two-pore channels mediated by the NAADP-binding proteins JPT2 and LSM12. Sci Signal 16: eadg0485.
Roggenkamp, H.G., I. Khansahib, L.C. Hernandez C, Y. Zhang, D. Lodygin, A. Krüger, F. Gu, F. Möckl, A. Löhndorf, V. Wolters, D. Woike, A. Rosche, A. Bauche, D. Schetelig, R. Werner, H. Schlüter, A.V. Failla, C. Meier, R. Fliegert, T.F. Walseth, A. Flügel, B.P. Diercks, and A.H. Guse. (2021). HN1L/JPT2: A signaling protein that connects NAADP generation to Ca microdomain formation. Sci Signal 14:.